Candidate Homo sapiens genes, from OCR of the figure and alias matching: NPC1, CASTOR1, TFEB, SLC38A9, DEPTOR, RHEB, ZKSCAN3, SYT7
Candidate Mus musculus genes, from OCR of the figure and alias matching: Npc1, Castor1, Tfeb, Slc38a9, Mtor, Deptor, Rheb, Zkscan3, Syt7

Caption: Lysosomal membranes harbor a variety of proteins that regulate multiple signaling pathways. The transporter protein NPC1 releases free cholesterol from the lumen to maintain lipid homeostasis. The V-ATPase is a proton pump responsible for maintaining luminal pH. mTORC1 links metabolic functions to environmental signaling. The components of the mTORC1 signaling pathway can be regulated by both intra- and extra-luminal amino acid signaling. Arginine (R) in the lysosomal lumen is sensed by the amino acid transporter SLC38A9 which eventually activates mTORC1 with the help of the Rag GTPases and Ragulator complex. In the cytosol, Sestrin proteins serve as leucine (L) sensors and with the help of GATOR proteins, regulate mTORC1 activity. See text for further description. mTORC1 also negatively regulates lysosome biogenesis. Luminal Ca2 + initiates lysosome biogenesis. It is released into the cytoplasm through the lysosomal calcium channel TRPML1 to activate calcineurin, which dephosphorylates TFEB, enabling it to translocate into the nucleus where it facilitates transcription of the CLEAR network genes. This pathway is inhibited by the transcription repressor ZKSCAN3. LAMPs are transmembrane proteins that account for about 80% of all membrane proteins and take part in various functions including, autophagy, lipid transport, and immune response. SYT7 is another calcium-dependent membrane protein that takes part in lysosomal exocytosis. Created with BioRender.com.
Paper: Lysosomes in acute myeloid leukemia: potential therapeutic targets?. Sreoshee Rafiq, et al. Leukemia. 2021;35(10):2759-2770. PMC8478647, F2
Pathway figure: External and internal signaling events on the surface of lysosomes
